Reaction: H2O + Decanoylcarnitine <-> L-Carnitine + Decanoate (SABIO-RK)
MetaNetX Reaction: MNXR129500

Rattus norvegicus: acylcarnitine hydrolase (EC 3.1.1.28). Source: Specificity of two different purified acylcarnitine hydrolases from rat liver, their identity with other carboxylesterases, and their possible function (PMID 4026306).
  H2O + Decanoylcarnitine => Decanoate + L-Carnitine; tissue liver; rate law Michaelis-Menten; pH 8, 37 °C; Km(Decanoylcarnitine) 0.0027 M, Vmax 0.0001383 mol s^-1 g^-1, concentration(Decanoylcarnitine) 0.0001 to 0.0025 M